Causal activity model. Organism: Mus musculus.

1. activity of Lcn10 [PMID 37392461]
   is causally upstream of or within step 2 (inflammatory response) [PMID 37392461]
2. inflammatory response
   occurs in: endothelial cell [PMID 37392461]
3. activity of Lcn10 [PMID 37392461]
   is causally upstream of or within step 4 (response to lipopolysaccharide) [PMID 37392461]
4. response to lipopolysaccharide
   occurs in: endothelial cell [PMID 37392461]
5. activity of Lcn10 [PMID 37392461]
   is causally upstream of or within step 6 (response to wounding) [PMID 37392461]
6. response to wounding
   occurs in: endothelial cell [PMID 37392461]
7. activity of Lcn10 [PMID 37392461]
   is causally upstream of or within step 8 (regulation of vascular permeability) [PMID 37392461]
8. regulation of vascular permeability
   happens during: immune response [PMID 37392461]
9. activity of Lcn10 [PMID 37392461]
   is causally upstream of or within step 10 (signal transduction) [PMID 37392461]
10. signal transduction
   Ssh1-Confilin signalling
11. activity of Lcn10 [PMID 37392461]
   is causally upstream of or within actin filament bundle assembly [PMID 37392461]
12. protein binding, enabled by Lrp2 [PMID 37392461]
   occurs in: endothelial cell [PMID 37392461]
13. protein binding, enabled by Lcn10 [PMID 37392461]
   occurs in: endothelial cell [PMID 37392461]
Other statements:
- endothelial cell

Gene products: Lcn10, Lrp2

Model: Lcn10, Lrp2 mouse PMID:37392461